Signaling pathways of IL-17A, pathological effect, and potential drug targets
Inflammatory Cytokine: IL-17A Signaling Pathway in Patients Present with COVID-19 and Current Treatment Strategy. Tewodros Shibabaw. J Inflamm Res. 2020;13:673-680. PMC7547786, Figure 2

Signaling pathways of IL-17A, pathological effect, and potential drug targets. (A) Signaling transduction of IL-17A at type I epithelial cells of the alveoli of the lung. IL-17A and IL-17F are secreted predominantly by Th-17 cells; they are structurally very similar, bind the IL-17RA–IL-17RC receptor combination, and can form heterodimers together, signaling via the adaptor protein nuclear factor (NF)-κ activator (Act1). Many IL-17 target genes contain a promoter region that binds with NF-κB. IL-17 is not a potent inducer of inflammation by itself. Its strong effects during inflammation are derived from its ability to recruit immune cells via chemokine expression such as CXCL1, CXCL5, and MCP1, as well as from its synergistic action with other cytokines such as IL-6, IL-1, and TNFα. Thus, IL-17, acting in synergy with IL-6 and TNF, is a powerful inflammatory signal that results in the rapid recruitment and sustained presence of neutrophils and leads to a cytokine storm. (B) Schematic representation of IL-17A-mediated immunopathological effect of ARDS during SARS-CoV-2 infection. Pulmonary fibrosis is one of the pathological changes due to the activation of fibroblasts mediated by IL-6 and results in abnormal deposition of collagen. Moreover, the stimulation of fibroblasts can produce IL-8 and leads to the attraction of neutrophils to the site of injury. MMP3/9 (which causes tissue destruction) and PGE2 (increases capillary permeability) are also responsible for neutrophil infiltration, alveolar edema, and protein-positive (exudative) pleural effusion. Altogether, the proposed pathological mechanism suggests that IL-17 can mediate numerous immunopathological effects in CRS secondary to SARS-CoV-2 infection.

Possible Homo sapiens genes, matched automatically to the figure's text: IL17RC, JAK2, TRAF6, MT-CO2, CXCL8, CXCL5, CXCL1, MMP3, MMP9
